Sco-GEM: Glyoxylate and dicarboxylate metabolism
Organism: Streptomyces coelicolor A3(2)
14 reactions and 20 genes.
The model file names no subsystems; reactions are grouped by the subsystem or pathway that their identifiers have in BiGG, VMH, KEGG or MetaCyc, so a group may be only a fragment of its pathway.

1. 3-hydroxybutyryl-CoA dehydrogenase;acetoacetyl-CoA reductase, EC 1.1.1.36
   Acetoacetyl-CoA + H+ + NADPH <=> (R)-3-Hydroxybutanoyl-CoA + NADP+  (cytoplasm)
   Genes: SCO1346 or SCO1815

2. beta-methylmalyl-CoA lyase;beta-methylmalyl CoA lyase, EC 4.1.3.24
   (2R,3S)-beta-methylmalyl-CoA <=> Glyoxylate + Propanoyl-CoA  (cytoplasm)
   Genes: SC9C7.07c

3. 2-dehydro-3-deoxy-phosphogluconate aldolase, EC 4.1.2.16
   4-Hydroxy-2-oxoglutarate <=> Glyoxylate + Pyruvate  (cytoplasm)
   Genes: SCM2.05c or SCO2298 or SCE65.09c or SCE65.31c

4. glycolate dehydrogenase;glyoxylate reductase, EC 1.1.1.26
   Glyoxylate + H+ + NADH => Glycolate + NAD+  (cytoplasm)
   Genes: G_SCO0348 or SCO3478 or G_SCO7119

5. Glycolate oxidase, EC 1.1.3.15
   Glycolate + O2 => Glyoxylate + Hydrogen peroxide  (cytoplasm)
   Genes: SCE19A.25c

6. malyl-CoA lyase;malyl coenzyme A lyase;(S)-malyl-CoA lyase;L-malyl CoA lyase, EC 4.1.3.24
   (S)-malyl-CoA <=> Acetyl-CoA + Glyoxylate  (cytoplasm)
   Genes: SC9C7.07c

7. crotonyl-CoA carboxylase/reductase, EC 1.3.1.85
   Crotonoyl-CoA + CO2 + NADPH <=> (2S)-ethylmalonyl-CoA + NADP+  (cytoplasm)
   Genes: SC9C7.09c

8. ethylmalonyl-CoA epimerase, EC 5.1.99.1
   (2S)-ethylmalonyl-CoA <=> (2R)-ethylmalonyl-CoA  (cytoplasm)
   Genes: SC8F4.02c

9. (2R)-ethylmalonyl-CoA CoA-carbonylmutase, EC 5.4.99.63
   (2R)-ethylmalonyl-CoA <=> (2S)-methylsuccinyl-CoA  (cytoplasm)
   Genes: SC9C7.08c

10. glycine oxidase/deaminase, EC 1.4.3.19
   Glycine + H2O + O2 => Glyoxylate + Hydrogen peroxide + Ammonium  (cytoplasm)
   Genes: G_SCO6740

11. 2-hydroxy-3-oxopropionate reductase, EC 1.1.1.60
   2-Hydroxy-3-oxopropanoate + H+ + NADPH => (R)-Glycerate + NADP+  (cytoplasm)
   Genes: SC2G5.26c

12. ATP:L-xylulose 1-phosphotransferase, EC 2.7.1.5
   ATP + L-Xylulose => ADP + L-xylulose1-phosphate  (cytoplasm)
   Genes: SCF43A.04

13. L-xylulose 1-phosphate glycolaldehyde-lyase (glycerone-phosphate-forming), EC 4.1.2.19
   L-xylulose1-phosphate <=> Dihydroxyacetone phosphate + Glycolaldehyde  (cytoplasm)
   Genes: G_SCO0813

14. malate thiokinase, EC 6.2.1.9
   ATP + CoA + L-Malate <=> ADP + (S)-malyl-CoA + Phosphate  (cytoplasm)
   Genes: SCO4809 or SCO6586